max (ZFIN:ZDB-GENE-990415-152)
GO-CAM causal activity model. Organism: Danio rerio.

Annotated activities:
- max acts causally upstream of or within dorsal/ventral pattern formation [direct assay: PMID 22522081]
- max acts causally upstream of or within hemopoiesis [mutant phenotype: PMID 21571218]
- max acts causally upstream of or within determination of ventral identity [genetic interaction: PMID 24525188]
- max has protein binding; input mgaa; input smad4a [physical interaction: PMID 24525188]
Other statements:
- max (contributes to transcription cis-regulatory region binding) [direct assay: PMID 24525188]
- max (part of SMAD protein complex) [physical interaction: PMID 24525188]